BRD4770
Mus musculus, Comparative Toxicogenomics Database, MeSH C586537

BRD4770 results in increased expression of mRNA:
- Pdk4 (PMID 27217333)

BRD4770 results in increased expression of protein:
- Pdk4 (PMID 27217333)

Interactions in context:
- sodium arsenite inhibits the reaction [BRD4770 results in increased expression of PDK4 mRNA] (PMID 27217333)
- sodium arsenite inhibits the reaction [BRD4770 results in increased expression of PDK4 protein] (PMID 27217333)
